Lcmt2 (MGI:MGI:1353659)
Organism: Mus musculus
Type: Gene Ontology causal activity model

Annotated activities:
- Lcmt2 acts causally upstream of or within C-terminal protein methylation [sequence alignment: PMID 10600115]
- Lcmt2 has protein C-terminal carboxyl O-methyltransferase activity [sequence alignment: PMID 10600115]